Pathway figure: Spatial Analysis of Neural Cell Proteomic Profiles Following Ischemic Stroke in Mice Using High-Plex Digital Spatial Profiling
Paper: PMC9616789
Automatic matches of the figure's words to Homo sapiens gene names (unchecked): ACHE, IDE, ADO, LPL, LAP, FADD, APP, BPI, POR, BAD, CAD, SI, APC, CASP3, MCU, ATR, TNF, CASP12, ALK, COMP, ATG14
